# Cysteine-rich with EGF-like domain protein 1 (gene CRELD1, UniProt Q5EA46, BMDBP02714)

Organism: Bos taurus
Type: enzyme
EC: 5.3.4.1
General function: Involved in calcium ion binding

## Associated metabolites
Calcium